# ydaO-yuaA regulon

Organism: Clostridium botulinum A str. ATCC 3502
Source: RegPrecise 3
Regulator type: RNA regulatory element
Size: 2 genes in 2 operons
Method: comparative genomics reconstruction; positions are relative to the first gene's start codon

Regulated operons:
Operon COG3773
  Element: ACTATTATTAGCCTA... at -124 (score 94.7)
  COG3773 (CBO3432): Cell wall hydrolyses involved in spore germination
Operon lysM/COG3773
  Element: TAAACAAATCATGCC... at -129 (score 79.4)
  lysM/COG3773 (CBO1324): Peptidoglycan-binding lysin domain / Cell wall hydrolyses involved in spore germination

Biological process: Cell wall metabolism; Osmotic stress response
Regulator family: RF00379
Regulog: ydaO-yuaA - Clostridiaceae
